benzo(c)phenanthrene 3,4-dihydrodiol
Homo sapiens, Comparative Toxicogenomics Database, MeSH C026153

Interactions in context:
- [benzo(c)phenanthrene 3,4-dihydrodiol binds to and results in increased activity of NR1I2 protein] which results in increased expression of CYP3A4 mRNA (PMID 23845848)
- benzo(c)phenanthrene 3,4-dihydrodiol binds to and results in increased activity of NR1I2 protein (PMID 23845848)
